Organism: Saccharomyces cerevisiae S288C
Assembly: Heterooctamer

Components:
double-stranded DNA (CHEBI:4705), 1 copy
HTB1 (Histone H2B.1, UniProt P02293), 2 copies
HHF1 (Histone H4, UniProt P02309), 2 copies
HTA1 (Histone H2A.1, UniProt P04911), 2 copies
HHT1 (Histone H3, UniProt P61830), 2 copies

Evidence: biological system reconstruction evidence based on paralogy evidence used in manual assertion (ECO:0005546)

Complex: Nucleosome, variant HTA1-HTB1
Complex Portal accession: CPX-1612

Nucleosomes wrap and compact DNA into chromatin, limiting DNA accessibility to the cellular machineries which require DNA as a template. Histones thereby play a central role in transcription regulation, DNA repair, DNA replication and chromosomal stability.

Properties: 1.65 tight superhelical turns of 147 base pairs of DNA are wrapped around a histone octamer to form the nucleosome core. The H3-H4 heterodimers pair to form a tetramer through interactions of a four-helix bundle (alpha2 and alpha3 of H3 from each dimer). The association of this (H3-H4)2 tetramer with DNA is the first step in nucleosome assembly. Each H2A-H2B heterodimer binds to the (H3-H4)2 tetramer via another, homologous, four-helix bundle (alpha2 and alpha3 from both H2B and H4), joining the H2B and H4 histone folds.

Gene Ontology: nucleosome (GO:0000786); nucleus (GO:0005634); chromatin organization (GO:0006325)